(3R)-3-(6-hydroxy-2H-1,3-benzodioxol-5-yl)-3,4-dihydro-2H-1-benzopyran-4,7-diol (cpd30782) in ModelSEED biochemistry

formula C16H14O6, charge 0, mass 302.283; SMILES Oc1ccc2c(c1)OC[C@@H](c1cc3c(cc1O)OCO3)[C@H]2O; InChIKey VGLBFRZJJZBAST-ZBEGNZNMSA-N

Synonyms: (3R,4R)-2'-hydroxy-4',5'-methylenedioxyisoflavan-4,7-diol; (3R,4R)-3-(2-hydroxy-4,5-methylenedioxyphenyl)chromane-4,7-diol; (3R,4R)-3-(6-hydroxy-1,3-benzodioxol-5-yl)-3,4-dihydro-2H-chromene-4,7-diol; (3R,4R)-3-(6-hydroxy-1,3-benzodioxol-5-yl)chromane-4,7-diol; (3R,4R)-7,2'-dihydroxy-4',5'-methylenedioxyisoflavanol; (R,R)-3-(6-hydroxy-1,3-benzodioxol-5-yl)chromane-4,7-diol; (R,R)-7,2'-dihydroxy-4',5'-methylenedioxyisoflavanol; 7,2'-dihydroxy-4',5'-methylenedioxyisoflavanol

MetaCyc CPD-14741; ChEBI 142868

Consumed in:
- (3R)-3-(6-hydroxy-2H-1,3-benzodioxol-5-yl)-3,4-dihydro-2H-1-benzopyran-4,7-diol <=> H2O + 7,2'-dihydroxy-4',5'-methylenedioxyisoflav-3-ene (rxn44311)
- (3R)-3-(6-hydroxy-2H-1,3-benzodioxol-5-yl)-3,4-dihydro-2H-1-benzopyran-4,7-diol => H2O + (-)-Maackiain (rxn44632)
- NADP + (3R)-3-(6-hydroxy-2H-1,3-benzodioxol-5-yl)-3,4-dihydro-2H-1-benzopyran-4,7-diol <=> NADPH + H+ + (-)-Sophorol (rxn46741)